Compound: 20,21-Diprenylterpendole J
KEGG compound C20594

Properties:
  Formula: C42H59NO5
  Exact mass: 657.4393
  Mol weight: 657.92

Reactions:
  Terpendole J + 2 Dimethylallyl diphosphate <=> 20,21-Diprenylterpendole J + 2 Diphosphate (R10384)
  20,21-Diprenylterpendole J + 3 Oxygen + 3 NADPH + 3 H+ <=> Lolitrem E + 3 NADP+ + 4 H2O (R10692, EC 1.14.13.-)

Pathways:
  Indole diterpene alkaloid biosynthesis (map00403)
  Biosynthesis of secondary metabolites (map01110)

Comment:
  hypothetical intermediate of lolitrem E synthesis (see)

Cross-references:
  PubChem: 254741163
